Causal activity model. Organism: Rattus norvegicus.

1. glycine N-methyltransferase activity, enabled by Gnmt [PMID 18501206]
   S-adenosyl-L-methionine + glycine => S-adenosyl-L-homocysteine + sarcosine [PMID 18501206]
   part of: obsolete sarcosine biosynthetic process [PMID 18501206]

2. adenosylhomocysteinase activity, enabled by Ahcy [PMID 11927587]
   S-adenosyl-L-homocysteine => L-homocysteine + adenosine [PMID 11927587]

3. methionine synthase activity, enabled by Mtr [PMID 9972236]
   L-homocysteine + 5-methyltetrahydrofolate => L-methionine [PMID 12487625, PMID 9972236]
   part of: L-methionine biosynthetic process [PMID 9972236]
   small-molecule activator (+): methylcobalamin

4. betaine-homocysteine S-methyltransferase activity, enabled by Bhmt [PMID 12487625]
   glycine betaine + L-homocysteine => N,N-dimethylglycine + L-methionine [PMID 12487625]

5. identical protein binding, enabled by Mat1a [PMID 8645155]
   part of: protein polymerization [PMID 8645155]
   is constitutively upstream of step 6 (Mat1a methionine adenosyltransferase activity) [PMID 8645155]

6. methionine adenosyltransferase activity, enabled by Mat1a [PMID 9202427]
   L-methionine + ATP => S-adenosyl-L-methionine [PMID 9202427]
   part of: S-adenosylmethionine biosynthetic process [PMID 9202427]

Gene products: Ahcy, Bhmt, Gnmt, Mat1a, Mtr

Model: S-adenosylmethionine cycle (Rat)